Consideration of possible effects of vitamin D on established cancer, with reference to malignant melanoma
Consideration of possible effects of vitamin D on established cancer, with reference to malignant melanoma. Peter E. Hutchinson, et al. Pigment Cell Melanoma Res. 2022 Jul;35(4):408-424. PMC9322395, F1

Vitamin D metabolism pathway. In the skin, 7‐dehydrocholesterol is converted into pre‐vitamin D3 by UV light and then modified into vitamin D3. The dietary or therapeutic sources of vitamin D are transported in the blood by means of vitamin D binding proteins and are hydroxylated in the liver into 25‐hydroxyvitamin D3. 25(OH)D3 is further hydroxylated in the renal tubules into 1,25 dihydroxyvitamin D3, the active form of the hormone. 1,25(OH)2D3 can also be synthesised in extra renal tissues and cells where it usually acts on local cells as a paracrine or intracrine factor. The amount of 1,25(OH)2D3 produced in the kidney is tightly regulated by serum calcium, parathyroid hormone and 25(OH)D3 levels which control the homeostasis of extracellular fluid (ECF) levels of calcium and phosphate

Text mining of the figure suggests these Homo sapiens genes: VDR, DHCR7, CYP2R1
Text mining of the figure suggests these Mus musculus genes: Vdr, Dhcr7, Cyp2r1, Loca1
